Reaction: O-acetylhomoserine succinate-lyase (adding cysteine)
KEGG reaction R04945

Equation
O-Acetyl-L-homoserine + L-Selenocysteine <=> L-Selenocystathionine + Acetate

Compounds
  Acetate (C00033, C2H4O2)
  O-Acetyl-L-homoserine (C01077, C6H11NO4)
  L-Selenocysteine (C05688, C3H7NO2Se)
  L-Selenocystathionine (C05699, C7H14N2O4Se)

Substrate-product pairs
  Acetate / O-Acetyl-L-homoserine (RC00020)
  L-Selenocysteine / L-Selenocystathionine (RC00056)

Enzymes
  4.2.99.10 Transferred to (EC 2.5.1.48)

Orthologs
  cystathionine gamma-synthase (metB, K01739): budding yeast STR2, HSU1, YML082W; Arabidopsis AT1G33320, MTO1; E. coli metB
